5-methylbenzimidazolyl cobamide 5'-phosphate (cpd33637) in ModelSEED biochemistry

formula C71H97CoN18O20P2, charge -2, mass 1643.533; SMILES CC1=C2[N]3[C@@H]4[C@H](CC(N)=O)[C@@]2(C)CCC(=O)NC[C@@H](C)OP(=O)([O-])O[C@H]2[C@@H](O)[C@H](O[C@@H]2COP(=O)([O-])[O-])n2c[n+](c5cc(C)ccc52)[Co-3]325([CH2][C@H]3O[C@@H](n6cnc7c(N)ncnc76)[C@H](O)[C@@H]3O)[N+]3=C1[C@@H](CCC(N)=O)C(C)(C)C3=CC1=[N+]2C(=C(C)C2=[N+]5[C@]4(C)[C@@](C)(CC(N)=O)[C@@H]2CCC(N)=O)[C@@](C)(CC(N)=O)[C@@H]1CCC(N)=O; InChIKey DJYJMCJLFQBTMA-RREDJJRCSA-J

Synonyms: Coalpha-[alpha-(5-methylbenzimidazolyl)]-Cobeta-adenosylcobamide 5'-phosphate

MetaCyc CPD-20839

Formed in:
- Adenosylcobinamide-GDP + 5-methylbenzimidazole ribotide phosphate <=> 2 H+ + GMP + 5-methylbenzimidazolyl cobamide 5'-phosphate (rxn45110)
Consumed in:
- H2O + 5-methylbenzimidazolyl cobamide 5'-phosphate <=> Phosphate + 5-methylbenzimidazolyl cobamide (rxn47805)